ZDB-PUB-190801-25 wt1b and regeneration
Organism: Danio rerio
Type: Gene Ontology causal activity model

Activities:
1. activity of wt1b [PMID 31365871]
   occurs in: macrophage [PMID 31365871]
   is causally upstream of or within step 2 (macrophage chemotaxis) [PMID 31365871]

2. macrophage chemotaxis
   is causally upstream of or within step 3 (animal organ regeneration) [PMID 31365871]

3. animal organ regeneration
   occurs in: heart [PMID 31365871]

4. activity of wt1b [PMID 31365871]
   occurs in: macrophage [PMID 31365871]
   is causally upstream of or within step 5 (macrophage chemotaxis) [PMID 31365871]

5. macrophage chemotaxis
   is causally upstream of or within fin regeneration [PMID 31365871]

Gene products: wt1b